MNXR121317: reaction in the MetaNetX namespace

Reaction: C9-reduced nonaketamide-[OxyC acyl-carrier protein] (MNXM164655) = nonaketamide monocyclic intermediate-[OxyC acyl-carrier protein] (MNXM165019) + 2 H2O (WATER)
Mass and charge balanced.
EC numbers: 4.2.1.M9

The same reaction in each source database:
- MetaCyc RXN-17987: C9-reduced nonaketamide-[OxyC acyl-carrier protein] => nonaketamide monocyclic intermediate-[OxyC acyl-carrier protein] + 2 H2O
- ModelSEED rxn44327: C9-Reduced-Nonaketamide-OxyC = 2 H2O + OxyC-monocyclic
